One subsystem of OptFlux repository model iCyh755, a genome-scale metabolic model of an organism that the file does not name: 3 reactions and 1 gene.
The model file names no subsystems; reactions are grouped by the subsystem or pathway that their identifiers have in BiGG, VMH, KEGG or MetaCyc, so a group may be only a fragment of its pathway.

1. L-Leucine:2-oxoglutarate aminotransferase, EC 2.6.1.42
   2-Oxoglutarate + L-Leucine ⇌ L-Glutamate + 4MOP  (cytosol)
   Genes: Cyan8802_3298

2. L-Valine:2-oxoglutarate aminotransferase, EC 2.6.1.42
   2-Oxoglutarate + L-Valine ⇌ L-Glutamate + 3-Methyl-2-oxobutanoate  (cytosol)
   Genes: Cyan8802_3298

3. L-Isoleucine:2-oxoglutarate aminotransferase, EC 2.6.1.42
   2-Oxoglutarate + L-Isoleucine ⇌ L-Glutamate + 3MOP  (cytosol)
   Genes: Cyan8802_3298

Subsystem: Valine, leucine and isoleucine degradation